Kinetic measurements of one enzymatic reaction
Rattus norvegicus: omega-amidase (EC 3.5.1.3).
  - forward direction; rate law Michaelis-Menten; pH 8, 30 °C; Km(Hydroxylamine) 0.004 M, concentration(unknown compound) 0.04 mg/ml, Vmax 0.000145 mol s^-1 g^-1, concentration(Hydroxylamine) 0 to 0.02 M
Rattus norvegicus: omega-amidase (EC 3.5.1.3). Source: Rat liver omega-amidase. Purification and properties (PMID 5114531).
  - forward direction; tissue liver; rate law Michaelis-Menten; pH 8, 30 °C; concentration(Glutaramate) 0.004 to 0.02 M, Vmax 0.000145 mol s^-1 g^-1, Km(Glutaramate) 0.025 M, concentration(unknown compound) 0.04 mg/ml, concentration(Hydroxylamine) 0.02 M

Reaction: Hydroxylamine + Glutaramate <-> NH3 + Glutarylhydroxamate (SABIO-RK)